Pathway figure: PPI network diagram of esophageal cancer cells after CAP treatment
Paper: The Cold Atmospheric Plasma Inhibits Cancer Proliferation Through Reducing Glutathione Synthesis. Qiyu Yang, et al. Molecules. 2025 Jul;30(13). PMC12251158, F7
Text mining of the figure suggests these Homo sapiens genes: PMAIP1, CDKN1A, FOXM1, BCL2, AKT1, GSTP1, PDGFRB, GLS, FOS, PTPRN, FOXO3, EGFR, INS, SESN1, SESN2, JUN, THBS1, TIGAR, CAT, MAPK8, LEP, UCP1, HK2, TSPO, BRCA1, TP53, F2, MAPK1, MAPK14, MAPK3

Caption: PPI network diagram of esophageal cancer cells after CAP treatment. Apoptosis-related genes are closely related to glutaminase (GLS) in the glutathione precursor glutamine metabolism pathway. GLS: glutaminase, TP53: Tumor protein p53, BCL2: B-cell lymphoma-2
